Pathway: N(7)-methylguanine-tRNA biosynthesis
Organism: Xanthomonas oryzae pv. oryzae (strain MAFF 311018)

Class: tRNA modification

Member: tRNA (guanine-N(7)-)-methyltransferase, gene trmB (XOO3178), UniProt Q2P0J4, EC 2.1.1.33
  guanosine(46) in tRNA + S-adenosyl-L-methionine = N(7)-methylguanosine(46) in tRNA + S-adenosyl-L-homocysteine [RHEA:42708]
  Evidence for the pathway: by sequence model
